Apolipoprotein A1 in PPAR Signaling Pathway for Nonalcoholic Fatty Liver Disease
Role of Apolipoprotein A1 in PPAR Signaling Pathway for Nonalcoholic Fatty Liver Disease. Changxi Chen, et al. PPAR Res. 2022;2022:4709300. PMC8886744, F1

PPAR-APOA1 signaling pathway regulating nonalcoholic fatty liver disease.

Automatic matches of the figure's words to Homo sapiens gene names (unchecked): PPARD, PPARG, APOA1, PPARA
